Organism: Acidovorax ebreus (strain TPSY) (Diaphorobacter sp. (strain TPSY))

Member: Phosphomethylpyrimidine synthase, gene thiC (Dtpsy_2971), UniProt B9MFQ3, EC 4.1.99.17
  5-amino-1-(5-phospho-beta-D-ribosyl)imidazole + S-adenosyl-L-methionine = 4-amino-2-methyl-5-(phosphooxymethyl)pyrimidine + CO + 5'-deoxyadenosine + formate + L-methionine + 3 H(+) [RHEA:24840]
  Cofactors: [4Fe-4S] cluster
  Function: Catalyzes the synthesis of the hydroxymethylpyrimidine phosphate (HMP-P) moiety of thiamine from aminoimidazole ribotide (AIR) in a radical S-adenosyl-L-methionine (SAM)-dependent reaction.
  Evidence for the pathway: by sequence model

Pathway: thiamine diphosphate biosynthesis (cofactor biosynthesis) in Acidovorax ebreus (strain TPSY) (Diaphorobacter sp. (strain TPSY)).
